# Mitochondrial isocitrate dehydrogenase complex (NAD+)
Organism: Homo sapiens
Complex Portal accession: CPX-553
Also called: Isocitrate dehydrogenase (NAD+) holoenzyme; NAD-dependent isocitrate dehydrogenase; Isocitrate dehydrogenase holoenzyme; threo-Ds-isocitrate:NAD+ oxidoreductase (decarboxylating); IDH3 complex; beta-ketoglutaric-isocitric carboxylase; nicotinamide adenine dinucleotide isocitrate dehydrogenase; NAD isocitrate dehydrogenase; NAD isocitric dehydrogenase; NAD-linked isocitrate dehydrogenase; NAD-specific isocitrate dehydrogenase; isocitric acid dehydrogenase; isocitric dehydrogenase
Assembly: Heterooctamer

Tricarboxylic acid cycle enzyme which catalyzes the conversion of threo-Ds-isocitrate to alpha-ketoglutarate and carbon dioxide, important for regulatory control of mitochondrial energy metabolism. Allosterically regulated, activated by citrate and ADP, inhibited by ATP. There are two binding sites per tetramer for each of its ligands: isocitrate, Mn2+, NAD, ADP, NADH, and NADPH. During the oxidative decarboxylation, NAD reacts with Mn2+-isocitrate. The active sites are shared between the Mn2+-binding alpha and gamma subunits and between the NAD-binding alpha and beta subunits. The allosteric activator ADP has been found to be associated with only the beta and gamma subunits. Subunit IDH3B exists in two isoforms - when beta1 (O43837-1) is in the complex the pH optimum for IDH activity lowers from 8.0 to 7.6 in comparison to beta2 (O43837-2).

Properties: MW = 315kDa. The alpha and gamma subunits form a compact heterodimer with a pseudo two-fold symmetry and the heterodimer interface is mainly mediated by extensive hydrophilic and hydrophobic interactions. The alpha and beta subunits also form a heterodimer , which are assembled into a heterotetramer and further into a heterooctamer The active site is located in the cleft formed by domains of the alpha subunit and of the gamma subunit, and comprises of the binding sites for the metal ion, substrate isocitrate and coenzyme NAD. The allosteric site is located in the cleft formed by domains of the gamma subunit and a small domain of the alpha subunit, and comprises of the binding sites for the metal ion and activators citrate and ADP.

Gene Ontology: isocitrate dehydrogenase complex (NAD+) (GO:0045242); isocitrate dehydrogenase (NAD+) activity (GO:0004449); tricarboxylic acid cycle (GO:0006099); NAD binding (GO:0051287); mitochondrion (GO:0005739)

Components:
divalent metal cation (CHEBI:60240), 6 copies
IDH3B (Isocitrate dehydrogenase [NAD] subunit beta, mitochondrial, UniProt O43837), 2 copies
IDH3A (Isocitrate dehydrogenase [NAD] subunit alpha, mitochondrial, UniProt P50213), 4 copies
IDH3G (Isocitrate dehydrogenase [NAD] subunit gamma, mitochondrial, UniProt P51553), 2 copies

EC: 1.1.1.41
Rhea reactions: RHEA:23632
Reactome: R-HSA-70965
PDB structures: 8GS5, 8GRH, 8GRG
hu.MAP: huMAP3_12348.1
Evidence: physical interaction evidence used in manual assertion (ECO:0000353); intact:EBI-1210952
References: PMID 28098230, PMID 14555658, PMID 36375638